Target: LGALS3BP
Organism: Homo sapiens
Identifier: Q08380
Protein name: Galectin-3-binding protein

Regulation collected from pathway and interaction resources:
- IKBKE (Inhibitor of nuclear factor kappa-B kinase subunit epsilon) acts on LGALS3BP [PhosphoPoint, SPIKE; PMID 14743216, 17145710]
- ITGB1 (Integrin beta-1) inhibits LGALS3BP [HPRD, SPIKE, Wang; PMID 9501082, 16189514]
- MAP3K1 (Mitogen-activated protein kinase kinase kinase 1) acts on LGALS3BP [PhosphoPoint, SPIKE; PMID 14743216, 17145710]
- TBK1 (Serine/threonine-protein kinase TBK1) acts on LGALS3BP [PhosphoPoint, SPIKE; PMID 14743216, 17145710]
- MAP3K8 (Mitogen-activated protein kinase kinase kinase 8) acts on LGALS3BP [PhosphoPoint, SPIKE; PMID 17145710]
- CREB5 (Cyclic AMP-responsive element-binding protein 5) represses transcription of LGALS3BP [SIGNOR, TRRUST, DoRothEA confidence D; PMID 21132541]
- STAT3 (Signal transducer and activator of transcription 3) represses transcription of LGALS3BP [ExTRI, NTNU.Curated, TRRUST, DoRothEA confidence D; PMID 18594176]
- USF1 (Upstream stimulatory factor 1) induces transcription of LGALS3BP [ExTRI, NTNU.Curated; PMID 17446190]
- hsa-miR-596 targets the mRNA of LGALS3BP [miRTarBase, ncRDeathDB; PMID 23233740]
- Binding partners, no direction known: CD14 [HPRD, SPIKE; PMID 7583357, 16189514]; FN1 [HINT, HPRD, InnateDB; PMID 33961781, 9501082]; LGALS1 [HINT, HPRD, InnateDB, SPIKE; PMID 11146440, 26168351, 16189514]; LGALS3 [BioGRID, HINT, HPRD, InnateDB, SPIKE; PMID 16518858, 1917996, 34052527, 8390986, 11146440, 26168351, 8813152, 9501082, 16189514]; LGALS3BP [HINT, HPRD; PMID 25320078, 29743357, 9501082]

Intercellular roles and location: adhesion, cell adhesion, ecm, extracellular, intracellular, ligand, matrix adhesion regulator, plasma membrane, secreted